Ligand: A0A0R4J003
Organism: Mus musculus

Receptors in cell-cell communication lists:
1. A0A0R4J100: listed by OmniPath ligrecextra; PMID 32196115
2. Adrb2 (Beta-2 adrenergic receptor): listed by OmniPath ligrecextra; PMID 32196115
3. Adrb3 (Beta-3 adrenergic receptor): listed by OmniPath ligrecextra; PMID 32196115
4. Gpr20 (G protein-coupled receptor 20): listed by OmniPath ligrecextra; PMID 32196115
5. H7BX37: listed by OmniPath ligrecextra; stimulation; PMID 21597914, 1646711, 8390245
6. Npr3 (Atrial natriuretic peptide receptor 3): listed by OmniPath ligrecextra; PMID 16723209
7. Pth1r (Parathyroid hormone/parathyroid hormone-related peptide receptor): listed by OmniPath ligrecextra; PMID 32196115
8. Ramp2 (Receptor activity-modifying protein 2): listed by OmniPath ligrecextra; PMID 23745705
9. Ramp3 (Receptor activity-modifying protein 3): listed by OmniPath ligrecextra; PMID 23745705
10. Tshr (Thyrotropin receptor): listed by OmniPath ligrecextra; PMID 32196115
11. Vipr1 (Vasoactive intestinal polypeptide receptor 1): listed by OmniPath ligrecextra; stimulation; PMID 15247290, 9152366, 11027527, 11931347, 10801840, 9437714, 8074647, 807467, 10655512, 8390245, 36385145, 9454823, 9928018, 12488235, 11897681, 16930633, 10570056, 8791009, 9726637, 10655511
12. Vipr2 (Vasoactive intestinal polypeptide receptor 2): listed by OmniPath ligrecextra; stimulation; PMID 9437714, 10570056, 12220741, 9152366, 11931347, 9726637, 9454823, 16930633, 9928018, 12488235, 8146174, 10801840